VAN1 (SGD:S000004583)
Organism: Saccharomyces cerevisiae S288C
Type: Gene Ontology causal activity model

Annotated activities:
- VAN1 acts in cell wall mannoprotein biosynthetic process [mutant phenotype: PMID 12235155]
- VAN1 acts in protein N-linked glycosylation [direct assay: PMID 9430634]
Other statements:
- VAN1 (contributes to alpha-1,6-mannosyltransferase activity) [direct assay: PMID 12235155]
- VAN1 (part of mannan polymerase complex) [direct assay: PMID 9430634]